A drug

[Properties]
  Formula: C11H16N2O. C4H6O6
  Exact mass: 342.1427
  Mol weight: 342.34

[Efficacy]
  Dementia therapeutic agent, Nicotinic acetylcholine receptor partial agonist

[Targets]
  CHRNA4/CHRNB2

[Pathways of the targets]
  Neuroactive ligand-receptor interaction (hsa04080)
  Cholinergic synapse (hsa04725)

[Class]
  Neuropsychiatric agent
  DG01571  Nicotinic cholinergic receptor partial agonist

This drug is Pozanicline tartrate (USAN).
KEGG drug D09368

[Classification]
  Drug groups > Neuropsychiatric agent > DG01571  Nicotinic cholinergic receptor partial agonist > DG01288  Pozanicline
  Target-based classification of drugs > Ion channels > Ligand-gated ion channels > Acetylcholine (nicotinic) > CHRNA4/CHRNB2

[Comment]
  Attention deficit/hyperactivity disorder (ADHD), dementia of the Alzheimer's type (AD)
  Chemical structure group: DG01288

[Cross-references]
  CAS: 945405-37-8
  PubChem: 96026048
  LigandBox: D09368
